Organism: Homo sapiens

Regulation collected from pathway and interaction resources:
- FOXP3 (Forkhead box protein P3) regulates transcription of [this gene product] [HTRIdb; PMID 20554955]
- GATA3 (Trans-acting T-cell-specific transcription factor GATA-3) induces transcription of [this gene product] [DoRothEA-A, HTRI, HTRIdb, PAZAR, ReMap, DoRothEA confidence A; PMID 19559773]
- hsa-miR-1-3p targets the mRNA of [this gene product] [miRecords; PMID 15685193]

Intercellular roles and location: intracellular, transmembrane, transmembrane predicted

Target: UST
Identifier: Q9Y2C2
Protein name: Uronyl 2-sulfotransferase